agrn (ZFIN:ZDB-GENE-030131-1033)
GO-CAM causal activity model. Organism: Danio rerio.

Annotated activities:
- agrn acts causally upstream of or within anterior/posterior pattern specification [PMID 17110391]
- agrn acts causally upstream of or within central nervous system development [PMID 17110391]
- agrn acts causally upstream of or within peripheral nervous system development [PMID 17110391]
- agrn acts causally upstream of or within axonogenesis [PMID 17110391]